PLCZ1 (Homo sapiens): relations recorded in Recon X
These relations were computed from reaction records, so a cited paper may support only one of the underlying steps.

PLCZ1 catalyses a step that follows the step catalysed by CDIPT [PMID 1644792, 2167438, 2425833, 7607669, 7612006, 7633416 and 17 more]; INPP5B [PMID 1644792, 2167438, 7607669, 7612006, 7633416, 7721860 and 20 more]; INPP5E [PMID 1644792, 2167438, 7607669, 7612006, 7633416, 7721860 and 20 more]; OCRL [PMID 1644792, 2167438, 7607669, 7612006, 7633416, 7721860 and 20 more]; PI4K2A [PMID 164238, 1644792, 2167438, 7607669, 7612006, 7633416 and 22 more]; PI4KB [PMID 164238, 1644792, 2167438, 7607669, 7612006, 7633416 and 22 more]; PIP4K2A [PMID 164238, 1333955, 1644792, 2167438, 2538472, 2550068 and 38 more]; PIP4K2B [PMID 164238, 1333955, 1644792, 2167438, 2550068, 2841328 and 37 more]; PIP4K2C [PMID 164238, 1333955, 1644792, 2167438, 2550068, 2841328 and 37 more]; PIP5K1A [PMID 164238, 1333955, 1644792, 2167438, 2170402, 2550068 and 47 more]; PIP5K1B [PMID 164238, 1333955, 1644792, 2167438, 2550068, 2841328 and 47 more]; PIP5K1C [PMID 164238, 1333955, 1644792, 2167438, 2550068, 2841328 and 47 more]; PLD2 [PMID 1644792, 2167438, 3135804, 7607669, 7612006, 7633416 and 17 more]; SYNJ1 [PMID 1644792, 2167438, 7607669, 7612006, 7633416, 7721860 and 20 more]; SYNJ2 [PMID 1644792, 2167438, 7607669, 7612006, 7633416, 7721860 and 20 more].
PLCZ1 catalyses a step that precedes the step catalysed by CEPT1 [PMID 1644792, 2167438, 7607669, 7612006, 7633416, 7789993 and 17 more]; CHPT1 [PMID 1644792, 2167438, 7607669, 7612006, 7633416, 7789993 and 16 more]; DGAT1 [PMID 1644792, 2167438, 7607669, 7612006, 7633416, 7789993 and 17 more]; DGAT2 [PMID 1644792, 2167438, 7607669, 7612006, 7633416, 7789993 and 17 more]; DGKA [PMID 1333955, 1644792, 2167438, 2175712, 2550068, 2841328 and 32 more]; DGKB [PMID 1333955, 1644792, 2167438, 2175712, 2550068, 2841328 and 32 more]; DGKD [PMID 1333955, 1644792, 2167438, 2175712, 2550068, 2841328 and 32 more]; DGKG [PMID 1333955, 1644792, 2167438, 2175712, 2550068, 2841328 and 32 more]; DGKH [PMID 1333955, 1644792, 2167438, 2175712, 2550068, 2841328 and 32 more]; DGKI [PMID 1333955, 1644792, 2167438, 2175712, 2550068, 2841328 and 32 more]; DGKQ [PMID 1333955, 1644792, 2167438, 2175712, 2550068, 2841328 and 32 more]; DGKZ [PMID 1333955, 1644792, 2167438, 2175712, 2550068, 2841328 and 32 more]; IMPA1 [PMID 1377913, 1644792, 2167438, 2906139, 7607669, 7612006 and 19 more]; IMPA2 [PMID 1377913, 1644792, 2167438, 2906139, 7607669, 7612006 and 19 more]; INPP1 [PMID 1644792, 2167438, 2906139, 7607669, 7612006, 7633416 and 18 more]; INPP5A [PMID 1333955, 1644792, 1718960, 2167438, 2550068, 2841328 and 44 more]; INPP5B [PMID 1333955, 1644792, 1718960, 2167438, 2550068, 2841328 and 43 more]; INPP5D [PMID 1644792, 2167438, 2906139, 7607669, 7612006, 7633416 and 27 more]; INPP5E [PMID 1644792, 2167438, 2906139, 7607669, 7612006, 7633416 and 27 more]; INPPL1 [PMID 1644792, 2167438, 2906139, 7607669, 7612006, 7633416 and 27 more]; ITPKA [PMID 1333955, 1644792, 1654894, 2167438, 2550068, 2841328 and 33 more]; ITPKC [PMID 1333955, 1644792, 1654894, 2167438, 2550068, 2841328 and 32 more]; LPL [PMID 1644792, 1969408, 2167438, 7607669, 7612006, 7633416 and 17 more]; SELENOI [PMID 1644792, 2167438, 7607669, 7612006, 7633416, 7789993 and 17 more]; SYNJ1 [PMID 1333955, 1644792, 1718960, 2167438, 2550068, 2841328 and 44 more].
PLCZ1 controls consumption of 1-phosphatidyl-1D-myo-inositol 4,5-bisphosphate [PMID 1644792, 2167438, 7607669, 7612006, 7633416, 7789993 and 16 more]; 1-phosphatidyl-1D-myo-inositol 4-phosphate(3-) [PMID 1644792, 2167438, 7607669, 7612006, 7633416, 7789993 and 16 more]; 1-phosphatidyl-1D-myo-inositol(1-) [PMID 1644792, 2167438, 7607669, 7612006, 7633416, 7789993 and 16 more].
PLCZ1 controls production of 1D-myo-inositol 1,4,5-trisphosphate(6-) [PMID 1333955, 1644792, 2167438, 2550068, 2841328, 7607669 and 28 more]; 1D-myo-inositol 1,4-bisphosphate(4-) [PMID 1644792, 2167438, 7607669, 7612006, 7633416, 7789993 and 16 more]; 1D-myo-inositol 1-phosphate(2-) [PMID 1644792, 2167438, 7607669, 7612006, 7633416, 7789993 and 16 more]; diglyceride [PMID 1644792, 2167438, 7607669, 7612006, 7633416, 7789993 and 16 more].